Curated chemical-gene interactions, Comparative Toxicogenomics Database
Organism: Mus musculus

The compound results in increased expression of mRNA:
- Hmox1 (PMID 23445166)

Compound: 4-nitrobenzyl bromide (MeSH C027563)
